Pathway figure: Post-transcriptional regulation of GHR
Paper: Growth Hormone Resistance—Special Focus on Inflammatory Bowel Disease. Christoffer Soendergaard, et al. Int J Mol Sci. 2017 May;18(5):1019. PMC5454932, Figure 4
Possible Mus musculus genes, matched automatically to the figure's text: Gh, Jak2, Ghr

Caption: Post-transcriptional regulation of GHR. Following transcription of the GHR gene, the fate of the resulting pre-mRNA/mRNA/protein is influenced by different processes which impact the functionality of the resulting protein product. The 3 arrows indicate the possible post-transcriptional modifications limiting functionality of the mature GHR protein (1) Alternative splicing of the pre-mRNA has been described, where exon 9 is partly or fully being skipped. This introduces premature stop codons, leading to formation of truncated GHR proteins lacking the entire intracellular domain. This renders the receptor functionally dominant negative when the truncated variants complexes with full length variants. Regulation of this alternative splicing is still incompletely understood; (2) Sparse reports have evaluated miRNA targeting of the GHR mRNA and identified miRNA (miR)-129-5p, miR-142-3p, miR-202, and miR-16 to target GHR in cell lines. The regulation and the significance of miRNAs in GHR regulation is still unknown; (3) TNF-α-converting enzyme (TACE) is upregulated during inflammation and functions as a “sheddase” for TNF-α but does also target the GHR protein. Cleavage of the GHR ecto-domain (indicated by scissor and arrow) disrupts GHR function and releases the ecto-domain as GH binding protein. TACE functions mainly in the secretory pathway but also on the cell membrane.
